A KEGG ortholog group

## Functional classification
  KEGG Orthology (KO) > Brite Hierarchies > Protein families: genetic information processing > Chromosome and associated proteins
  Chromosome and associated proteins > Eukaryotic type > Histone modification proteins > HAT complexes > NSL complex

This ortholog is PHD finger protein 20.
KEGG ortholog K18402
Symbol: PHF20

## Genes in model organisms
  Homo sapiens (human): PHF20L1, PHF20
  Mus musculus (house mouse): Phf20, Phf20l1
  Rattus norvegicus (rat): Phf20, Phf20l1
  Danio rerio (zebrafish): phf20l1, phf20b, phf20a

## References
  Cai Y et al. Subunit composition and substrate specificity of a MOF-containing histone acetyltransferase distinct from the male-specific lethal (MSL) complex. J Biol Chem 285:4268-72 (2010) doi:10.1074/jbc.C109.087981
